Curated chemical-gene interactions, Comparative Toxicogenomics Database
Organism: Rattus norvegicus

The compound results in decreased activity of protein:
- Aldh1a2 (PMID 12547725)

Compound: N,N'-bis(dichloroacetyl)-1,8-octamethylenediamine (MeSH C002491)
